A drug

Properties:
- Type: Antibody-drug conjugate

Efficacy:
- Antineoplastic

Targets:
- AXL [HSA:
- 558
- ] [KO:
- K05115
- ]
- TUBB [HSA:
- 10381
- 10382
- 10383
- 203068
- 347688
- 347733
- 7280
- 81027
- 84617
- ] [KO:
- K07375
- ]

Pathways of the targets:
- EGFR tyrosine kinase inhibitor resistance (hsa01521)

The drug described above: Mecbotamab vedotin
KEGG drug D12220

Classification:
- Target-based classification of drugs > Protein kinases > Receptor tyrosine kinases (RTK) > AXL family > AXL
- Target-based classification of drugs > Not elsewhere classified > Cellular process > Cytoskeleton > TUBB

Comment:
- Treatment of cancers expressing the AXL transmembrane receptor protein

Cross-references:
- CAS: 2460400-64-8
- PubChem: 497620633
